MNXR150783: cis-abienol synthase

Reaction: diphosphate (MNXM11) + cis-abienol (MNXM741731) = 8-hydroxycopalyl diphosphate (MNXM4530)
Mass and charge balanced.
Compounds:
- diphosphate (MNXM11; chebi:33019), HO7P2, charge -3, SMILES [H]OP(=O)([O-])OP(=O)([O-])[O-]
- cis-abienol (MNXM741731; metacycM:CPD-14803), C20H34O, charge 0, SMILES C=C/C(C)=C/C[C@@H]1[C@@]2(C)CCCC(C)(C)[C@@H]2CC[C@@]1(C)O
- 8-hydroxycopalyl diphosphate (MNXM4530; chebi:64283), C20H35O8P2, charge -3, SMILES C/C(=C\COP(=O)([O-])OP(=O)([O-])[O-])CC[C@@H]1[C@@]2(C)CCCC(C)(C)[C@@H]2CC[C@@]1(C)O
EC numbers: 4.2.3.140 (cis-abienol synthase)

The same reaction in each source database:
- MetaCyc RXN-13770: (13E)-8alpha-hydroxylabd-13-en-15-yl diphosphate => cis-abienol + diphosphate
